Curated chemical-gene interactions, Comparative Toxicogenomics Database (part 6 of 10)
Organism: Danio rerio

- the compound inhibits the reaction [RX3 gene mutant form affects the expression of MRPL51 mRNA] (PMID 27941970)
- the compound inhibits the reaction [RX3 gene mutant form affects the expression of MRPS21 mRNA] (PMID 27941970)
- the compound inhibits the reaction [RX3 gene mutant form affects the expression of MRPS24 mRNA] (PMID 27941970)
- the compound inhibits the reaction [RX3 gene mutant form affects the expression of MRPS27 mRNA] (PMID 27941970)
- the compound inhibits the reaction [RX3 gene mutant form affects the expression of MRPS33 mRNA] (PMID 27941970)
- the compound inhibits the reaction [RX3 gene mutant form affects the expression of MRTO4 mRNA] (PMID 27941970)
- the compound inhibits the reaction [RX3 gene mutant form affects the expression of MSI2A mRNA] (PMID 27941970)
- the compound inhibits the reaction [RX3 gene mutant form affects the expression of MSL2B mRNA] (PMID 27941970)
- the compound inhibits the reaction [RX3 gene mutant form affects the expression of MSMO1 mRNA] (PMID 27941970)
- the compound inhibits the reaction [RX3 gene mutant form affects the expression of MSRB1A mRNA] (PMID 27941970)
- the compound inhibits the reaction [RX3 gene mutant form affects the expression of MSRB1B mRNA] (PMID 27941970)
- the compound inhibits the reaction [RX3 gene mutant form affects the expression of MSTO1 mRNA] (PMID 27941970)
- the compound inhibits the reaction [RX3 gene mutant form affects the expression of MSX2B mRNA] (PMID 27941970)
- the compound inhibits the reaction [RX3 gene mutant form affects the expression of MTAP mRNA] (PMID 27941970)
- the compound inhibits the reaction [RX3 gene mutant form affects the expression of MTCH2 mRNA] (PMID 27941970)
- the compound inhibits the reaction [RX3 gene mutant form affects the expression of MTCL1 mRNA] (PMID 27941970)
- the compound inhibits the reaction [RX3 gene mutant form affects the expression of MTCL3A mRNA] (PMID 27941970)
- the compound inhibits the reaction [RX3 gene mutant form affects the expression of MTF2 mRNA] (PMID 27941970)
- the compound inhibits the reaction [RX3 gene mutant form affects the expression of MTG2 mRNA] (PMID 27941970)
- the compound inhibits the reaction [RX3 gene mutant form affects the expression of MTHFD1B mRNA] (PMID 27941970)
- the compound inhibits the reaction [RX3 gene mutant form affects the expression of MTHFD1L mRNA] (PMID 27941970)
- the compound inhibits the reaction [RX3 gene mutant form affects the expression of MTHFR mRNA] (PMID 27941970)
- the compound inhibits the reaction [RX3 gene mutant form affects the expression of MTM1 mRNA] (PMID 27941970)
- the compound inhibits the reaction [RX3 gene mutant form affects the expression of MTMR12 mRNA] (PMID 27941970)
- the compound inhibits the reaction [RX3 gene mutant form affects the expression of MTMR2 mRNA] (PMID 27941970)
- the compound inhibits the reaction [RX3 gene mutant form affects the expression of MTMR6 mRNA] (PMID 27941970)
- the compound inhibits the reaction [RX3 gene mutant form affects the expression of MTMR7B mRNA] (PMID 27941970)
- the compound inhibits the reaction [RX3 gene mutant form affects the expression of MTPN mRNA] (PMID 27941970)
- the compound inhibits the reaction [RX3 gene mutant form affects the expression of MTR mRNA] (PMID 27941970)
- the compound inhibits the reaction [RX3 gene mutant form affects the expression of MTSS1 mRNA] (PMID 27941970)
- the compound inhibits the reaction [RX3 gene mutant form affects the expression of MUC5.2 mRNA] (PMID 27941970)
- the compound inhibits the reaction [RX3 gene mutant form affects the expression of MUL2 mRNA] (PMID 27941970)
- the compound inhibits the reaction [RX3 gene mutant form affects the expression of MVDA mRNA] (PMID 27941970)
- the compound inhibits the reaction [RX3 gene mutant form affects the expression of MYB mRNA] (PMID 27941970)
- the compound inhibits the reaction [RX3 gene mutant form affects the expression of MYBPHA mRNA] (PMID 27941970)
- the compound inhibits the reaction [RX3 gene mutant form affects the expression of MYCH mRNA] (PMID 27941970)
- the compound inhibits the reaction [RX3 gene mutant form affects the expression of MYCLA mRNA] (PMID 27941970)
- the compound inhibits the reaction [RX3 gene mutant form affects the expression of MYH10 mRNA] (PMID 27941970)
- the compound inhibits the reaction [RX3 gene mutant form affects the expression of MYH14 mRNA] (PMID 27941970)
- the compound inhibits the reaction [RX3 gene mutant form affects the expression of MYH9B mRNA] (PMID 27941970)
- the compound inhibits the reaction [RX3 gene mutant form affects the expression of MYL10 mRNA] (PMID 27941970)
- the compound inhibits the reaction [RX3 gene mutant form affects the expression of MYL6 mRNA] (PMID 27941970)
- the compound inhibits the reaction [RX3 gene mutant form affects the expression of MYLIPB mRNA] (PMID 27941970)
- the compound inhibits the reaction [RX3 gene mutant form affects the expression of MYLK4A mRNA] (PMID 27941970)
- the compound inhibits the reaction [RX3 gene mutant form affects the expression of MYLPFB mRNA] (PMID 27941970)
- the compound inhibits the reaction [RX3 gene mutant form affects the expression of MYLZ3 mRNA] (PMID 27941970)
- the compound inhibits the reaction [RX3 gene mutant form affects the expression of MYO15AA mRNA] (PMID 27941970)
- the compound inhibits the reaction [RX3 gene mutant form affects the expression of MYO1CB mRNA] (PMID 27941970)
- the compound inhibits the reaction [RX3 gene mutant form affects the expression of MYO3A mRNA] (PMID 27941970)
- the compound inhibits the reaction [RX3 gene mutant form affects the expression of MYO5B mRNA] (PMID 27941970)
- the compound inhibits the reaction [RX3 gene mutant form affects the expression of MYO5C mRNA] (PMID 27941970)
- the compound inhibits the reaction [RX3 gene mutant form affects the expression of MYO7AB mRNA] (PMID 27941970)
- the compound inhibits the reaction [RX3 gene mutant form affects the expression of MYO9B mRNA] (PMID 27941970)
- the compound inhibits the reaction [RX3 gene mutant form affects the expression of MYOM2A mRNA] (PMID 27941970)
- the compound inhibits the reaction [RX3 gene mutant form affects the expression of MYOT mRNA] (PMID 27941970)
- the compound inhibits the reaction [RX3 gene mutant form affects the expression of MYOZ2A mRNA] (PMID 27941970)
- the compound inhibits the reaction [RX3 gene mutant form affects the expression of MYRIP mRNA] (PMID 27941970)
- the compound inhibits the reaction [RX3 gene mutant form affects the expression of MYT1A mRNA] (PMID 27941970)
- the compound inhibits the reaction [RX3 gene mutant form affects the expression of MYT1B mRNA] (PMID 27941970)
- the compound inhibits the reaction [RX3 gene mutant form affects the expression of N4BP2 mRNA] (PMID 27941970)
- the compound inhibits the reaction [RX3 gene mutant form affects the expression of N6AMT2 mRNA] (PMID 27941970)
- the compound inhibits the reaction [RX3 gene mutant form affects the expression of NAA40 mRNA] (PMID 27941970)
- the compound inhibits the reaction [RX3 gene mutant form affects the expression of NABP2 mRNA] (PMID 27941970)
- the compound inhibits the reaction [RX3 gene mutant form affects the expression of NACAD mRNA] (PMID 27941970)
- the compound inhibits the reaction [RX3 gene mutant form affects the expression of NAE1 mRNA] (PMID 27941970)
- the compound inhibits the reaction [RX3 gene mutant form affects the expression of NAF1 mRNA] (PMID 27941970)
- the compound inhibits the reaction [RX3 gene mutant form affects the expression of NAGLU mRNA] (PMID 27941970)
- the compound inhibits the reaction [RX3 gene mutant form affects the expression of NALCN mRNA] (PMID 27941970)
- the compound inhibits the reaction [RX3 gene mutant form affects the expression of NANSA mRNA] (PMID 27941970)
- the compound inhibits the reaction [RX3 gene mutant form affects the expression of NAPAB mRNA] (PMID 27941970)
- the compound inhibits the reaction [RX3 gene mutant form affects the expression of NAT10 mRNA] (PMID 27941970)
- the compound inhibits the reaction [RX3 gene mutant form affects the expression of NAT16 mRNA] (PMID 27941970)
- the compound inhibits the reaction [RX3 gene mutant form affects the expression of NAT8L mRNA] (PMID 27941970)
- the compound inhibits the reaction [RX3 gene mutant form affects the expression of NAV2B mRNA] (PMID 27941970)
- the compound inhibits the reaction [RX3 gene mutant form affects the expression of NAXE mRNA] (PMID 27941970)
- the compound inhibits the reaction [RX3 gene mutant form affects the expression of NBR1B mRNA] (PMID 27941970)
- the compound inhibits the reaction [RX3 gene mutant form affects the expression of NCANB mRNA] (PMID 27941970)
- the compound inhibits the reaction [RX3 gene mutant form affects the expression of NCAPD3 mRNA] (PMID 27941970)
- the compound inhibits the reaction [RX3 gene mutant form affects the expression of NCAPH2 mRNA] (PMID 27941970)
- the compound inhibits the reaction [RX3 gene mutant form affects the expression of NCBP2 mRNA] (PMID 27941970)
- the compound inhibits the reaction [RX3 gene mutant form affects the expression of NCK1A mRNA] (PMID 27941970)
- the compound inhibits the reaction [RX3 gene mutant form affects the expression of NCK2B mRNA] (PMID 27941970)
- the compound inhibits the reaction [RX3 gene mutant form affects the expression of NCL mRNA] (PMID 27941970)
- the compound inhibits the reaction [RX3 gene mutant form affects the expression of NCOR1 mRNA] (PMID 27941970)
- the compound inhibits the reaction [RX3 gene mutant form affects the expression of NDE1 mRNA] (PMID 27941970)
- the compound inhibits the reaction [RX3 gene mutant form affects the expression of NDEL1B mRNA] (PMID 27941970)
- the compound inhibits the reaction [RX3 gene mutant form affects the expression of NDNL2 mRNA] (PMID 27941970)
- the compound inhibits the reaction [RX3 gene mutant form affects the expression of NDRG1A mRNA] (PMID 27941970)
- the compound inhibits the reaction [RX3 gene mutant form affects the expression of NDRG1B mRNA] (PMID 27941970)
- the compound inhibits the reaction [RX3 gene mutant form affects the expression of NDRG3B mRNA] (PMID 27941970)
- the compound inhibits the reaction [RX3 gene mutant form affects the expression of NDRG4 mRNA] (PMID 27941970)
- the compound inhibits the reaction [RX3 gene mutant form affects the expression of NDUFA12 mRNA] (PMID 27941970)
- the compound inhibits the reaction [RX3 gene mutant form affects the expression of NDUFA2 mRNA] (PMID 27941970)
- the compound inhibits the reaction [RX3 gene mutant form affects the expression of NDUFA3 mRNA] (PMID 27941970)
- the compound inhibits the reaction [RX3 gene mutant form affects the expression of NDUFA4B mRNA] (PMID 27941970)
- the compound inhibits the reaction [RX3 gene mutant form affects the expression of NDUFA7 mRNA] (PMID 27941970)
- the compound inhibits the reaction [RX3 gene mutant form affects the expression of NDUFA8 mRNA] (PMID 27941970)
- the compound inhibits the reaction [RX3 gene mutant form affects the expression of NDUFA9A mRNA] (PMID 27941970)
- the compound inhibits the reaction [RX3 gene mutant form affects the expression of NDUFAB1A mRNA] (PMID 27941970)
- the compound inhibits the reaction [RX3 gene mutant form affects the expression of NDUFAB1B mRNA] (PMID 27941970)
- the compound inhibits the reaction [RX3 gene mutant form affects the expression of NDUFAF1 mRNA] (PMID 27941970)
- the compound inhibits the reaction [RX3 gene mutant form affects the expression of NDUFAF2 mRNA] (PMID 27941970)
- the compound inhibits the reaction [RX3 gene mutant form affects the expression of NDUFB11 mRNA] (PMID 27941970)
- the compound inhibits the reaction [RX3 gene mutant form affects the expression of NDUFB4 mRNA] (PMID 27941970)
- the compound inhibits the reaction [RX3 gene mutant form affects the expression of NDUFB5 mRNA] (PMID 27941970)
- the compound inhibits the reaction [RX3 gene mutant form affects the expression of NDUFB6 mRNA] (PMID 27941970)
- the compound inhibits the reaction [RX3 gene mutant form affects the expression of NDUFB8 mRNA] (PMID 27941970)
- the compound inhibits the reaction [RX3 gene mutant form affects the expression of NDUFC2 mRNA] (PMID 27941970)
- the compound inhibits the reaction [RX3 gene mutant form affects the expression of NDUFS1 mRNA] (PMID 27941970)
- the compound inhibits the reaction [RX3 gene mutant form affects the expression of NDUFS2 mRNA] (PMID 27941970)
- the compound inhibits the reaction [RX3 gene mutant form affects the expression of NDUFS3 mRNA] (PMID 27941970)
- the compound inhibits the reaction [RX3 gene mutant form affects the expression of NDUFS4 mRNA] (PMID 27941970)
- the compound inhibits the reaction [RX3 gene mutant form affects the expression of NDUFS7 mRNA] (PMID 27941970)
- the compound inhibits the reaction [RX3 gene mutant form affects the expression of NDUFV2 mRNA] (PMID 27941970)
- the compound inhibits the reaction [RX3 gene mutant form affects the expression of NECAB1 mRNA] (PMID 27941970)
- the compound inhibits the reaction [RX3 gene mutant form affects the expression of NECAP1 mRNA] (PMID 27941970)
- the compound inhibits the reaction [RX3 gene mutant form affects the expression of NEK7 mRNA] (PMID 27941970)
- the compound inhibits the reaction [RX3 gene mutant form affects the expression of NELFCD mRNA] (PMID 27941970)
- the compound inhibits the reaction [RX3 gene mutant form affects the expression of NEU1 mRNA] (PMID 27941970)
- the compound inhibits the reaction [RX3 gene mutant form affects the expression of NEXMIF mRNA] (PMID 27941970)
- the compound inhibits the reaction [RX3 gene mutant form affects the expression of NFE2L1A mRNA] (PMID 27941970)
- the compound inhibits the reaction [RX3 gene mutant form affects the expression of NFIL3-6 mRNA] (PMID 27941970)
- the compound inhibits the reaction [RX3 gene mutant form affects the expression of NFIXB mRNA] (PMID 27941970)
- the compound inhibits the reaction [RX3 gene mutant form affects the expression of NFKB2 mRNA] (PMID 27941970)
- the compound inhibits the reaction [RX3 gene mutant form affects the expression of NFKBIAA mRNA] (PMID 27941970)
- the compound inhibits the reaction [RX3 gene mutant form affects the expression of NFKBIB mRNA] (PMID 27941970)
- the compound inhibits the reaction [RX3 gene mutant form affects the expression of NFYAL mRNA] (PMID 27941970)
- the compound inhibits the reaction [RX3 gene mutant form affects the expression of NGFRA mRNA] (PMID 27941970)
- the compound inhibits the reaction [RX3 gene mutant form affects the expression of NHERF1A mRNA] (PMID 27941970)
- the compound inhibits the reaction [RX3 gene mutant form affects the expression of NHSL1B mRNA] (PMID 27941970)
- the compound inhibits the reaction [RX3 gene mutant form affects the expression of NKD1 mRNA] (PMID 27941970)
- the compound inhibits the reaction [RX3 gene mutant form affects the expression of NKX6.1 mRNA] (PMID 27941970)
- the compound inhibits the reaction [RX3 gene mutant form affects the expression of NLE1 mRNA] (PMID 27941970)
- the compound inhibits the reaction [RX3 gene mutant form affects the expression of NLGN3B mRNA] (PMID 27941970)
- the compound inhibits the reaction [RX3 gene mutant form affects the expression of NLK2 mRNA] (PMID 27941970)
- the compound inhibits the reaction [RX3 gene mutant form affects the expression of NME6 mRNA] (PMID 27941970)
- the compound inhibits the reaction [RX3 gene mutant form affects the expression of NMI mRNA] (PMID 27941970)
- the compound inhibits the reaction [RX3 gene mutant form affects the expression of NMRK2 mRNA] (PMID 27941970)
- the compound inhibits the reaction [RX3 gene mutant form affects the expression of NMT1A mRNA] (PMID 27941970)
- the compound inhibits the reaction [RX3 gene mutant form affects the expression of NNT mRNA] (PMID 27941970)
- the compound inhibits the reaction [RX3 gene mutant form affects the expression of NOB1 mRNA] (PMID 27941970)
- the compound inhibits the reaction [RX3 gene mutant form affects the expression of NOC2L mRNA] (PMID 27941970)
- the compound inhibits the reaction [RX3 gene mutant form affects the expression of NOCTA mRNA] (PMID 27941970)
- the compound inhibits the reaction [RX3 gene mutant form affects the expression of NOD2 mRNA] (PMID 27941970)
- the compound inhibits the reaction [RX3 gene mutant form affects the expression of NOL10 mRNA] (PMID 27941970)
- the compound inhibits the reaction [RX3 gene mutant form affects the expression of NOL4LB mRNA] (PMID 27941970)
- the compound inhibits the reaction [RX3 gene mutant form affects the expression of NOL6 mRNA] (PMID 27941970)
- the compound inhibits the reaction [RX3 gene mutant form affects the expression of NOL7 mRNA] (PMID 27941970)
- the compound inhibits the reaction [RX3 gene mutant form affects the expression of NOL8 mRNA] (PMID 27941970)
- the compound inhibits the reaction [RX3 gene mutant form affects the expression of NOLC1 mRNA] (PMID 27941970)
- the compound inhibits the reaction [RX3 gene mutant form affects the expression of NOP10 mRNA] (PMID 27941970)
- the compound inhibits the reaction [RX3 gene mutant form affects the expression of NOP16 mRNA] (PMID 27941970)
- the compound inhibits the reaction [RX3 gene mutant form affects the expression of NOP2 mRNA] (PMID 27941970)
- the compound inhibits the reaction [RX3 gene mutant form affects the expression of NOTCH2 mRNA] (PMID 27941970)
- the compound inhibits the reaction [RX3 gene mutant form affects the expression of NPAS4A mRNA] (PMID 27941970)
- the compound inhibits the reaction [RX3 gene mutant form affects the expression of NPC1L1 mRNA] (PMID 27941970)
- the compound inhibits the reaction [RX3 gene mutant form affects the expression of NPEPL1 mRNA] (PMID 27941970)
- the compound inhibits the reaction [RX3 gene mutant form affects the expression of NPEPPS mRNA] (PMID 27941970)
- the compound inhibits the reaction [RX3 gene mutant form affects the expression of NPM1A mRNA] (PMID 27941970)
- the compound inhibits the reaction [RX3 gene mutant form affects the expression of NPR1B mRNA] (PMID 27941970)
- the compound inhibits the reaction [RX3 gene mutant form affects the expression of NR0B2A mRNA] (PMID 27941970)
- the compound inhibits the reaction [RX3 gene mutant form affects the expression of NR1D1 mRNA] (PMID 27941970)
- the compound inhibits the reaction [RX3 gene mutant form affects the expression of NR1I2 mRNA] (PMID 27941970)
- the compound inhibits the reaction [RX3 gene mutant form affects the expression of NR3C1 mRNA] (PMID 27941970)
- Methylmercury Compounds inhibits the reaction [the compound results in increased activity of NR3C1 protein] (PMID 29499248)
- the compound inhibits the reaction [RX3 gene mutant form affects the expression of NR4A1 mRNA] (PMID 27941970)
- the compound inhibits the reaction [RX3 gene mutant form affects the expression of NR4A2A mRNA] (PMID 27941970)
- the compound inhibits the reaction [RX3 gene mutant form affects the expression of NR5A5 mRNA] (PMID 27941970)
- the compound inhibits the reaction [RX3 gene mutant form affects the expression of NRCAMA mRNA] (PMID 27941970)
- the compound inhibits the reaction [RX3 gene mutant form affects the expression of NRG1 mRNA] (PMID 27941970)
- the compound inhibits the reaction [RX3 gene mutant form affects the expression of NRIP2 mRNA] (PMID 27941970)
- the compound inhibits the reaction [RX3 gene mutant form affects the expression of NRP1A mRNA] (PMID 27941970)
- the compound inhibits the reaction [RX3 gene mutant form affects the expression of NRXN1A mRNA] (PMID 27941970)
- the compound inhibits the reaction [RX3 gene mutant form affects the expression of NRXN1B mRNA] (PMID 27941970)
- the compound inhibits the reaction [RX3 gene mutant form affects the expression of NRXN3A mRNA] (PMID 27941970)
- the compound inhibits the reaction [RX3 gene mutant form affects the expression of NRXN3B mRNA] (PMID 27941970)
- the compound inhibits the reaction [RX3 gene mutant form affects the expression of NSD1A mRNA] (PMID 27941970)
- the compound inhibits the reaction [RX3 gene mutant form affects the expression of NSFB mRNA] (PMID 27941970)
- the compound inhibits the reaction [RX3 gene mutant form affects the expression of NSUN2 mRNA] (PMID 27941970)
- the compound inhibits the reaction [RX3 gene mutant form affects the expression of NSUN5 mRNA] (PMID 27941970)
- the compound inhibits the reaction [RX3 gene mutant form affects the expression of NT5C2B mRNA] (PMID 27941970)
- the compound inhibits the reaction [RX3 gene mutant form affects the expression of NTD5 mRNA] (PMID 27941970)
- the compound inhibits the reaction [RX3 gene mutant form affects the expression of NTMT1 mRNA] (PMID 27941970)
- the compound inhibits the reaction [RX3 gene mutant form affects the expression of NUBP1 mRNA] (PMID 27941970)
- the compound inhibits the reaction [RX3 gene mutant form affects the expression of NUDCD1 mRNA] (PMID 27941970)
- the compound inhibits the reaction [RX3 gene mutant form affects the expression of NUP37 mRNA] (PMID 27941970)
- the compound inhibits the reaction [RX3 gene mutant form affects the expression of NUP43 mRNA] (PMID 27941970)
- the compound inhibits the reaction [RX3 gene mutant form affects the expression of NUTF2 mRNA] (PMID 27941970)
- the compound inhibits the reaction [RX3 gene mutant form affects the expression of NUTF2L mRNA] (PMID 27941970)
- the compound inhibits the reaction [RX3 gene mutant form affects the expression of NXPH1 mRNA] (PMID 27941970)
- the compound inhibits the reaction [RX3 gene mutant form affects the expression of OACYL mRNA] (PMID 27941970)
- the compound inhibits the reaction [RX3 gene mutant form affects the expression of OAT mRNA] (PMID 27941970)
- the compound inhibits the reaction [RX3 gene mutant form affects the expression of OAZ1A mRNA] (PMID 27941970)
- the compound inhibits the reaction [RX3 gene mutant form affects the expression of OAZ2B mRNA] (PMID 27941970)
- the compound inhibits the reaction [RX3 gene mutant form affects the expression of OCLNA mRNA] (PMID 27941970)
- pinoresinol diglucoside promotes the reaction [the compound results in decreased expression of OCSTAMP mRNA] (PMID 38442791)
- the compound inhibits the reaction [RX3 gene mutant form affects the expression of OFD1 mRNA] (PMID 27941970)
- the compound inhibits the reaction [RX3 gene mutant form affects the expression of OGA mRNA] (PMID 27941970)
- the compound inhibits the reaction [RX3 gene mutant form affects the expression of OGDHA mRNA] (PMID 27941970)
- the compound inhibits the reaction [RX3 gene mutant form affects the expression of OGDHB mRNA] (PMID 27941970)
- the compound inhibits the reaction [RX3 gene mutant form affects the expression of OLFM2A mRNA] (PMID 27941970)
- the compound inhibits the reaction [RX3 gene mutant form affects the expression of OPA3 mRNA] (PMID 27941970)
- the compound inhibits the reaction [RX3 gene mutant form affects the expression of ORC1 mRNA] (PMID 27941970)
- the compound inhibits the reaction [RX3 gene mutant form affects the expression of OSBPL1A mRNA] (PMID 27941970)
- the compound inhibits the reaction [RX3 gene mutant form affects the expression of OSER1 mRNA] (PMID 27941970)
- the compound inhibits the reaction [RX3 gene mutant form affects the expression of OSGN1 mRNA] (PMID 27941970)
- the compound inhibits the reaction [RX3 gene mutant form affects the expression of OTUB1B mRNA] (PMID 27941970)
- the compound inhibits the reaction [RX3 gene mutant form affects the expression of OTUD5A mRNA] (PMID 27941970)
- the compound inhibits the reaction [RX3 gene mutant form affects the expression of OXR1B mRNA] (PMID 27941970)
- the compound inhibits the reaction [RX3 gene mutant form affects the expression of P3H3 mRNA] (PMID 27941970)
- the compound inhibits the reaction [RX3 gene mutant form affects the expression of P4HTM mRNA] (PMID 27941970)
- the compound inhibits the reaction [RX3 gene mutant form affects the expression of PA2G4A mRNA] (PMID 27941970)
- the compound inhibits the reaction [RX3 gene mutant form affects the expression of PA2G4B mRNA] (PMID 27941970)
- the compound inhibits the reaction [RX3 gene mutant form affects the expression of PAFAH1B1A mRNA] (PMID 27941970)
- the compound inhibits the reaction [RX3 gene mutant form affects the expression of PAFAH1B2 mRNA] (PMID 27941970)
- the compound inhibits the reaction [RX3 gene mutant form affects the expression of PAICS mRNA] (PMID 27941970)
- the compound inhibits the reaction [RX3 gene mutant form affects the expression of PAK1IP1 mRNA] (PMID 27941970)
- the compound inhibits the reaction [RX3 gene mutant form affects the expression of PALS2A mRNA] (PMID 27941970)
- the compound inhibits the reaction [RX3 gene mutant form affects the expression of PAMR1 mRNA] (PMID 27941970)
- the compound inhibits the reaction [RX3 gene mutant form affects the expression of PANK1A mRNA] (PMID 27941970)
- the compound inhibits the reaction [RX3 gene mutant form affects the expression of PAPOLA mRNA] (PMID 27941970)
- the compound inhibits the reaction [RX3 gene mutant form affects the expression of PARD3 mRNA] (PMID 27941970)
- the compound inhibits the reaction [RX3 gene mutant form affects the expression of PARK7 mRNA] (PMID 27941970)
- the compound inhibits the reaction [RX3 gene mutant form affects the expression of PARP16 mRNA] (PMID 27941970)
- the compound inhibits the reaction [RX3 gene mutant form affects the expression of PARS2 mRNA] (PMID 27941970)
- the compound inhibits the reaction [RX3 gene mutant form affects the expression of PATZ1 mRNA] (PMID 27941970)
- the compound inhibits the reaction [RX3 gene mutant form affects the expression of PAWR mRNA] (PMID 27941970)
- the compound inhibits the reaction [RX3 gene mutant form affects the expression of PBDC1 mRNA] (PMID 27941970)
- the compound inhibits the reaction [RX3 gene mutant form affects the expression of PBX2 mRNA] (PMID 27941970)
- the compound inhibits the reaction [RX3 gene mutant form affects the expression of PCBP3 mRNA] (PMID 27941970)
- the compound inhibits the reaction [RX3 gene mutant form affects the expression of PCDH10B mRNA] (PMID 27941970)
- the compound inhibits the reaction [RX3 gene mutant form affects the expression of PCDH17 mRNA] (PMID 27941970)
- the compound inhibits the reaction [RX3 gene mutant form affects the expression of PCDH18B mRNA] (PMID 27941970)
- the compound inhibits the reaction [RX3 gene mutant form affects the expression of PCDH1B mRNA] (PMID 27941970)
- the compound inhibits the reaction [RX3 gene mutant form affects the expression of PCDH2A39 mRNA] (PMID 27941970)
- the compound inhibits the reaction [RX3 gene mutant form affects the expression of PCDH7A mRNA] (PMID 27941970)
- the compound inhibits the reaction [RX3 gene mutant form affects the expression of PCDH8 mRNA] (PMID 27941970)
- the compound inhibits the reaction [RX3 gene mutant form affects the expression of PCDH9 mRNA] (PMID 27941970)
- the compound inhibits the reaction [RX3 gene mutant form affects the expression of PCK1 mRNA] (PMID 27941970)
- Glipizide inhibits the reaction [the compound results in increased expression of PCK1 mRNA] (PMID 17446233)
- Metformin inhibits the reaction [the compound results in increased expression of PCK1 mRNA] (PMID 17446233)
- Rosiglitazone inhibits the reaction [the compound results in increased expression of PCK1 mRNA] (PMID 17446233)
- the compound inhibits the reaction [RX3 gene mutant form affects the expression of PCM1 mRNA] (PMID 27941970)
- the compound inhibits the reaction [RX3 gene mutant form affects the expression of PCMT mRNA] (PMID 27941970)
- the compound inhibits the reaction [RX3 gene mutant form affects the expression of PCMTD2 mRNA] (PMID 27941970)
- the compound inhibits the reaction [RX3 gene mutant form affects the expression of PCNT mRNA] (PMID 27941970)
- the compound inhibits the reaction [RX3 gene mutant form affects the expression of PCNX2 mRNA] (PMID 27941970)
- the compound inhibits the reaction [RX3 gene mutant form affects the expression of PCP4A mRNA] (PMID 27941970)
- the compound inhibits the reaction [RX3 gene mutant form affects the expression of PDCB mRNA] (PMID 27941970)
- the compound inhibits the reaction [RX3 gene mutant form affects the expression of PDCD11 mRNA] (PMID 27941970)
- the compound inhibits the reaction [RX3 gene mutant form affects the expression of PDCD2 mRNA] (PMID 27941970)
- the compound inhibits the reaction [RX3 gene mutant form affects the expression of PDCD4B mRNA] (PMID 27941970)
- the compound inhibits the reaction [RX3 gene mutant form affects the expression of PDCD6 mRNA] (PMID 27941970)
- the compound inhibits the reaction [RX3 gene mutant form affects the expression of PDE3B mRNA] (PMID 27941970)
- the compound inhibits the reaction [RX3 gene mutant form affects the expression of PDE4D mRNA] (PMID 27941970)
- the compound inhibits the reaction [RX3 gene mutant form affects the expression of PDE5AA mRNA] (PMID 27941970)
- the compound inhibits the reaction [RX3 gene mutant form affects the expression of PDE6B mRNA] (PMID 27941970)
- the compound inhibits the reaction [RX3 gene mutant form affects the expression of PDGFRA mRNA] (PMID 27941970)

Compound: Dexamethasone (MeSH D003907)
